Pathway figure: Producing natural products in plants through synthetic biology and primary metabolic pathway engineering
Paper: Harnessing evolutionary diversification of primary metabolism for plant synthetic biology. Hiroshi A. Maeda. J Biol Chem. 2019 Nov 8;294(45):16549-16566. PMC6851331, F1

Caption: Producing natural products in plants through synthetic biology and primary metabolic pathway engineering. A, Tremendous chemical diversity has evolved in different plant lineages (left). The underlying specialized metabolic pathways can be identified and reconstructed in a heterologous host, or chassis, through synthetic biology (green, right) for efficient production of target compounds (e.g. nutraceuticals, pharmaceuticals, and bio-based materials). Additionally, the upstream primary metabolic pathways can be engineered in the host to optimize the supply of a specific precursor(s) (blue, right). B, Besides microbial hosts, plants can provide alternative chassis to produce natural plant products in sustainable and potentially efficient manners, if their pros and cons (table) are carefully evaluated and addressed. See Appendix S1 for image credits.
